All diabetes drugs are likely to have indirect effects in the CNS by affecting circulating concentrations of glucose and insulin
Repurposing Diabetes Drugs for Brain Insulin Resistance in Alzheimer Disease. Mark Yarchoan, et al. Diabetes. 2014 Jul;63(7):2253-2261. PMC4066335, F3

All diabetes drugs are likely to have indirect effects in the CNS by affecting circulating concentrations of glucose and insulin. However, the especially intimate relationship between brain insulin resistance and AD, and the relative “paralysis” of brain insulin signaling through the IRS-1 → AKT pathway (pink) in MCI and AD, suggests that restoring signaling through this pathway with therapeutic agents originally developed for the treatment of diabetes may be of particular benefit. One approach is to overcome brain insulin resistance with exogenous insulin, but a theoretical concern of this approach is that in the long-run the chronic hyperinsulinemic environment will actually perpetuate brain insulin resistance. Other therapies, including GLP-1 agonists (e.g., exenatide, liraglutide), metformin, leptin analogs (metreleptin), amylin analogs (pramlintide), and PTP1B inhibitors may circumvent insulin-signaling impairment and reestablish signaling through the IRS-1 → AKT pathway. Peroxisome proliferator–activated receptor-γ agonists, such as rosiglitazone and pioglitazone, which reduce blood glucose by increasing GLUT-4 translocation but have been unsuccessful in improving outcomes in well-powered studies of AD, are somewhat removed from this impaired insulin-signaling pathway. NFT, neurofibrillary tangles.

Text mining of the figure suggests these Homo sapiens genes: IRS1, STAT3, PDK1
